AARS2 mediates lactylation and inactivation of CGAS (Human)
GO-CAM causal activity model. Organism: Homo sapiens.
Gene products: AARS2, CGAS, IRF3, STING1, TBK1

Activities:
1. peptide lactyltransferase (ATP-dependent) activity, enabled by AARS2 [direct assay: PMID 39322678]
   input: CGAS [PMID 39322678]; (S)-lactate [PMID 39322678]
   part of: negative regulation of cGAS/STING signaling pathway [PMID 39322678]
   directly negatively regulates (-) step 2 (CGAS molecular condensate scaffold activity) [direct assay: PMID 39322678]

2. molecular condensate scaffold activity, enabled by CGAS [direct assay: PMID 32911482, PMID 32912999]
   occurs in: cytosol [PMID 31544964]
   part of: cGAS/STING signaling pathway [PMID 32911482, PMID 32912999]
   directly positively regulates (+) step 3 (CGAS 2',3'-cyclic GMP-AMP synthase activity) [direct assay: PMID 30842659, PMID 30842662]

3. 2',3'-cyclic GMP-AMP synthase activity, enabled by CGAS [direct assay: PMID 32911482, PMID 32912999]
   occurs in: cytosol [PMID 31544964]
   output: 2'-3'-cGAMP(2-) [PMID 32911482]
   part of: cGAS/STING signaling pathway [PMID 32911482, PMID 32912999]

4. signaling adaptor activity, enabled by STING1 [direct assay: PMID 25636800]
   input: TBK1 [PMID 25636800]; IRF3 [PMID 25636800]
   occurs in: endoplasmic reticulum-Golgi intermediate compartment membrane [PMID 25636800]
   part of: cGAS/STING signaling pathway [PMID 25636800]
   small-molecule activator (+): 2'-3'-cGAMP(2-)